Receptor: Acvr1+Tgfbr1+Tgfbr2
Organism: Mus musculus

Ligands in cell-cell communication lists:
Tgfb1 (Transforming growth factor beta-1 proprotein): listed by CellChatDB v2, LIANA mouse consensus; TGFb signalling; secreted signaling; PMID 29376829
Tgfb2 (Transforming growth factor beta-2 proprotein): listed by CellChatDB v2, LIANA mouse consensus; TGFb signalling; secreted signaling; PMID 29376829
Tgfb3 (Transforming growth factor beta-3 proprotein): listed by CellChatDB v2, LIANA mouse consensus; TGFb signalling; secreted signaling; PMID 29376829